# (6S)-5-methyltetrahydrofolate(2-)
Type: small molecule
Organism: Homo sapiens
Identifier: CHEBI:18608

Curated causal relations that act on it:
1. MTHFR (Methylenetetrahydrofolate reductase (NADPH)) up-regulates the quantity of (6S)-5-methyltetrahydrofolate(2-) (small molecule) by chemical modification.
  Evidence (PMID 10720211; Homo sapiens): Methylenetetrahydrofolate reductase (MTHFR) plays a central role in the folate cycle and contributes to the metabolism of the amino acid homocysteine. It catalyzes the reduction of 5,10-methylenetetrahydrofolate to 5-methyltetrahydrofolate, thus generating the active form of folate required for remethylation of homocysteine to methionine.
2. (6R)-5,10-methylenetetrahydrofolate(2-) (small molecule) up-regulates the quantity of (6S)-5-methyltetrahydrofolate(2-) (small molecule) as its precursor.
  Evidence (PMID 10720211; Homo sapiens): Methylenetetrahydrofolate reductase (MTHFR) plays a central role in the folate cycle and contributes to the metabolism of the amino acid homocysteine. It catalyzes the reduction of 5,10-methylenetetrahydrofolate to 5-methyltetrahydrofolate, thus generating the active form of folate required for remethylation of homocysteine to methionine.
3. FOLR1 (Folate receptor alpha) up-regulates the quantity of (6S)-5-methyltetrahydrofolate(2-) (small molecule) by relocalization.
  Evidence (PMID 10787414; Homo sapiens): The differential polarized distribution of the reduced-folate transporter (RFT-1) and folate receptor alpha (FRalpha), the two proteins involved in the transport of folate, has been characterized in normal mouse retinal pigment epithelium (RPE) and in cultured human RPE cells.
4. SLC19A1 (Reduced folate transporter) up-regulates the quantity of (6S)-5-methyltetrahydrofolate(2-) (small molecule) by relocalization.
  Evidence (PMID 10787414; Homo sapiens): The differential polarized distribution of the reduced-folate transporter (RFT-1) and folate receptor alpha (FRalpha), the two proteins involved in the transport of folate, has been characterized in normal mouse retinal pigment epithelium (RPE) and in cultured human RPE cells.
5. MTR (Methionine synthase) down-regulates the quantity of (6S)-5-methyltetrahydrofolate(2-) (small molecule) by chemical modification.
  Evidence (PMID 10520212; Homo sapiens): Methionine synthase is a vitamin B12-dependent enzyme that catalyses the remethylation of homocysteine to methionine. Therefore, defects in this enzyme may result in elevated homocysteine levels.